MNXR202125: reaction in the MetaNetX namespace

Reaction: N-terminal L-glutamyl-[protein] + N-acetyl-L-cysteine = N-terminal N(alpha)-acetyl-L-cysteinyl-L-glutamyl-[protein] + H2O
Not balanced or not checked.
Compounds:
- N-terminal L-glutamyl-[protein] (MNXM1090496; rheaG:12668)
- N-acetyl-L-cysteine (MNXM98606; chebi:78236), C5H8NO3S, charge -1, SMILES CC(=O)N[C@@H](CS)C(=O)[O-]
- N-terminal N(alpha)-acetyl-L-cysteinyl-L-glutamyl-[protein] (MNXM1563397; rheaG:18396)
- H2O (WATER; mnx:WATER), H2O, charge 0, SMILES [H]O[H]

The same reaction in each source database:
- Rhea 74583: N-terminal N(alpha)-acetyl-L-cysteinyl-L-glutamyl-[protein] + H2O = N-terminal L-glutamyl-[protein] + N-acetyl-L-cysteine
